EC 2.1.3.11: N-succinylornithine carbamoyltransferase

Other names: N-succinyl-L-ornithine transcarbamylase; SOTCase; succinylornithine transcarbamylase
Class: Transferases (EC 2.-.-.-) > Transferring one-carbon groups (EC 2.1.-.-) > Carboxy- and carbamoyltransferases (EC 2.1.3.-)
Reaction catalysed:
- N(2)-succinyl-L-ornithine + carbamoyl phosphate = N(2)-succinyl-L-citrulline + phosphate + H(+)
Rhea reactions: N(2)-succinyl-L-ornithine + carbamoyl phosphate = N(2)-succinyl-L-citrulline + phosphate + H(+) (RHEA:25884)
Comments:
- Specific for N-succinyl-L-ornithine and cannot use either L-ornithine (see EC 2.1.3.3) or N-acetyl-L-ornithine (see EC 2.1.3.9) as substrate.
- However, a single amino-acid substitution (Pro90Glu) is sufficient to switch the enzyme to one that uses N-acetyl-L-ornithine as substrate.
- It is essential for de novo arginine biosynthesis in the obligate anaerobe Bacteroides fragilis, suggesting that this organism uses an alternative pathway for synthesizing arginine.
Pathways recorded on its proteins:
- Amino-acid biosynthesis; L-arginine biosynthesis (2)

Swiss-Prot proteins (2 in 2 organisms):
- Bacteroides fragilis (strain 638R): argF' (E1WKT5)
- Bacteroides thetaiotaomicron (strain ATCC 29148 / DSM 2079 / JCM 5827 / CCUG 10774 / NCTC 10582 / VPI-5482 / E50): argF' (Q8A1E9)
